Lipopolysaccharide Biosynthesis Recycling in Escherichia coli str. K-12 substr. W3110
Subsystem of iY75_1357, a genome-scale metabolic model of Escherichia coli str. K-12 substr. W3110. It holds 2 reactions and 6 genes.

- Periplasmic lipid A binding protein + 1' Phosphoethanolamin lipidIVa → 1' Phosphoethanolamin lipidIVa in the periplasm. Phosphoethanolamine lipid IVa transport via vector periplasm to extracellular, encoded by (Y7U_RS16580 and Y7U_RS22150 and Y7U_RS22155) or (Y7U_RS16580 and Y7U_RS22150 and Y7U_RS22155 and Y7U_RS16570).
- 1' Phosphoethanolamin lipidIVa [periplasm] → Periplasmic lipid A binding protein [periplasm] + 1' Phosphoethanolamin lipidIVa [extracellular space]. Phosphoethanolamine lipid IVa transport via vector periplasm to extracellular, encoded by Y7U_RS00280 and Y7U_RS03340.

Genes: Y7U_RS16580, Y7U_RS22150, Y7U_RS22155, Y7U_RS16570, Y7U_RS00280, Y7U_RS03340